Pathway figure: Procoagulant fibroblasts in the breast tumour microenvironment promote breast cancer cell migration through the TF-FVIIa-FXa-PAR2 signalling pathway (Ogunlayi, H, https://biorender
Paper: Patient-Derived Procoagulant Breast Fibroblasts Expressing Tissue Factor Promote Breast Cancer Cell Migration. Hadiyat A. Ogunlayi, et al. J Mammary Gland Biol Neoplasia. 2026 Feb 7;31(1). PMC12996003, F0

Caption: Procoagulant fibroblasts in the breast tumour microenvironment promote breast cancer cell migration through the TF-FVIIa-FXa-PAR2 signalling pathway (Ogunlayi, H, https://biorender.com/i3md663 (2025))
